Pathway figure: Starvation induces a metabolic rate depressionSchematic integrative map representing the interconnection of the eight differentially represented pathways involved in the energetic metabolism, out of the 21 identified (FELLA)
Paper: Food deprivation enhances disease resistance: Underlying mechanisms in oysters confronted with pacific oyster mortality syndrome. Leo Duperret, et al. iScience. 2026 Jan 16;29(1). PMC12803857, F5
Candidate Homo sapiens genes, from OCR of the figure and alias matching: ATP8A2, WDTC1, BRCA2, FANCD2, PSEN1

Caption: Starvation induces a metabolic rate depressionSchematic integrative map representing the interconnection of the eight differentially represented pathways involved in the energetic metabolism, out of the 21 identified (FELLA). Pink boxes represent metabolites accumulated in the starved condition, while green boxes represent those in the fed condition. Pink and green gene identifiers correspond to genes respectively over-represented or under-represented in the starved condition by comparison to the fed condition at 0 h post-cohabitation. Full arrows represent the direct conversion of one metabolite from another, while the dotted lines represent indirect conversion. The electron transport chain (ETC) followed by the oxidative phosphorylation (OxPhos) are the link with the pathways and the energetic production in a eukaryotic cell in a classical aerobic state
